EIF5: innate immunity interactions
Curated in InnateDB. Organism: Homo sapiens.

APP physically associates with EIF5 (physical association). protein array, PMID 21832049